lupeol synthase
Rhea reaction RHEA:31383

Enzyme classification: EC 5.4.99.41, lupeol synthase
Equation: (S)-2,3-epoxysqualene = lupeol
Left side:
- (S)-2,3-epoxysqualene: CHEBI:15441; formula C30H50O, charge 0; SMILES CC(C)=CCC/C(C)=C/CC/C(C)=C/CC/C=C(\C)CC/C=C(\C)CC[C@@H]1OC1(C)C
Right side:
- lupeol: CHEBI:6570; formula C30H50O, charge 0; SMILES C=C(C)[C@@H]1CC[C@]2(C)CC[C@]3(C)[C@H](CC[C@@H]4[C@@]5(C)CC[C@H](O)C(C)(C)[C@@H]5CC[C@]43C)[C@@H]12
Reaction SMILES (left to right): CC(C)=CCC/C(C)=C/CC/C(C)=C/CC/C=C(\C)CC/C=C(\C)CC[C@@H]1OC1(C)C>>[H][C@]12CC[C@@]3([H])[C@@](C)(CC[C@@]4(C)CC[C@@H](C(=C)C)[C@@]43[H])[C@]1(C)CC[C@@]1([H])C(C)(C)[C@@H](O)CC[C@]21C
Status: approved, chemically balanced.
Gene Ontology function: GO:0042299 lupeol synthase activity
Cross-references: MetaCyc RXN-111; KEGG R06466

Enzymes curated in Swiss-Prot (11 proteins, 9 organisms):
- Ailanthus altissima (Tree-of-heaven) (Toxicodendron altissimum): OSC3, Lupeol synthase OSC3 (P0DXI1; physiological direction left-to-right; experimental; PMID:36082289)
- Arabidopsis thaliana (Mouse-ear cress): LUP2, Amyrin synthase LUP2 (Q8RWT0; experimental; PMID:11247608); LUP1, Lupeol synthase 1 (Q9C5M3; experimental; PMID:10930257, PMID:11247608, PMID:17107079)
- Betula platyphylla (Asian white birch): OSCBPW, Lupeol synthase (Q8W3Z2; experimental; PMID:12736505)
- Bruguiera gymnorhiza (Burma mangrove) (Rhizophora gymnorhiza): LUS, Lupeol synthase (A8CDT3; physiological direction left-to-right; experimental; PMID:17803686)
- Citrus sinensis (Sweet orange) (Citrus aurantium var. sinensis): OSC3, Lupeol synthase OSC3 (A0A067DDU9; physiological direction left-to-right; experimental; PMID:31371503)
- Glycyrrhiza glabra (Licorice): LUS1, Lupeol synthase (Q764T8; experimental; PMID:15256745)
- Kalanchoe daigremontiana (Devil's backbone) (Bryophyllum daigremontianum): Lupeol synthase (E2IUA9; experimental; PMID:20610397)
- Rhizophora stylosa (Bakau) (Red mangrove): M1, Germanicol synthase (A8C980; physiological direction left-to-right; experimental; PMID:17803686); M2, Taraxerol synthase (A8C981; physiological direction left-to-right; experimental; PMID:17803686)
- Ricinus communis (Castor bean): Lupeol synthase (Q2XPU7; experimental; PMID:16445885)

Literature: PMID:12736505, PMID:10930257, PMID:15256745, PMID:17803686, PMID:9883589, PMID:10542078, PMID:11247608, PMID:16445885, PMID:20610397
